Organism: Homo sapiens
Source: DisGeNet, disease

Members (3):
- DYNC1H1, NAIP, SMN1

Category: Muscular Atrophy, Spinal, Type II